Methionine biosynthesis; Methionine metabolism: metB, metL (SMP0540555)

Organism: Escherichia coli K-12
Category: Metabolite Pathway / Signaling

Description
The regulation of the operon metBL. The operon is repressed by metJ (Met repressor) when its bound with SAM (S-adenosylmethionine). SAM is required for metJ to bind to the promoter. Therefore, the absence of SAM activates the operon because metJ can no longer bind to the promoter. SAM is a product of the methionine pathway. The operon has two products: metB (Cystathionine gamma-synthase), metL (Bifunctional aspartokinase/homoserine dehydrogenase 2). Both of these products are enzymes used in the methionine biosynthesis. MetB catalyzes the reaction O-succinyl-L-homoserine to L,L-cystathionine. MetL catalyzes two different reactions in the methionine pathway. They include the first step (L-aspartate to 4-phospho-L-aspartate) and the third step (L-aspartate 4-semialdehyde to L-homoserine) in the creation of L-homoserine from L-aspartate.

Genes in the diagram
metJ, crp, metN, metI, metQ, metB, metL, metK

Compounds and other labels in the diagram
Adenosine diphosphate; Adenosine triphosphate; Hydrogen Ion; L-Aspartate-semialdehyde; L-Aspartic acid; L-Aspartyl-4-phosphate; L-Cystathionine; L-Cysteine; L-Homoserine; L-Methionine; NAD; NADH; O-succinyl-L-homoserine; Phosphate; Promoter; Pyridoxal 5'-phosphate; Pyrophosphate; S-Adenosylmethionine; Succinic acid; terminator; Water

References
PMID 22082356, PMID 15215334, PMID 3910040, PMID 6361020, PMID 6094549, PMID 2141834, PMID 8346018, PMID 6280141, PMID 6280140, PMID 9278503, PMID 6094561, PMID 8231813, PMID 16738553, PMID 7904973, PMID 12169620, PMID 1459951